VacA interferes with T-cell activation and proliferation by manipulating the T-cell receptor pathway and the cell cycle
VacA’s Induction of VacA-Containing Vacuoles (VCVs) and Their Immunomodulatory Activities on Human T Cells. Ciara Utsch, et al. Toxins (Basel). 2016 Jun;8(6):190. PMC4926156, Figure 2

VacA interferes with T-cell activation and proliferation by manipulating the T-cell receptor pathway and the cell cycle. Upon the stimulation of T cells via TCR and CD28, two major pathways are activated (the Ca2+-dependent pathway and the MAP-kinase and NFkB pathway). The anion-selective channel activity of VacA is thought to depolarize the plasma membrane and to prevent the opening of the CRAC calcium channel, either directly or via the blocking of the ER-located Ca2+ sensor STIM1, which is operated by calcium released from intracellular stores. Alternatively, VacA might also block calcineurin activation directly. This might result in abrogation of transcription of IL-2 and IL-2Rα genes. At low doses, VacA inhibits T-cell activation by inducing a cascade of phosphorylation events involving a still unidentified receptor, Vav, and MKK3/6, resulting in an increase of the active form of p38. Vav induces actin rearrangement through the small GTPase Rac, which leads to inhibition of T-cell proliferation. Abbreviations: CRAC: Ca2+ release-activated Ca2+ channel; CD28: costimulatory molecule; CnA calcineurin A-subunit; CnB: calcineurin B subunit; CaM: calmodulin; TCR: T-cell receptor; NFAT: Nuclear Factor of Activated T cells; PKC: protein kinase C; PLCγ1: Phospholipase C γ1; IL-2: interleukin-2; IL-2R: Interleukin-2-Receptor; Rb: retinoblastoma protein.

Text mining of the figure suggests these Homo sapiens genes: CD28, LCK, LAT, FOS, JUN
